Protective role of TBHQ related to Nrf2/HO-1 and PI3K/AKT
TBHQ Attenuates Neurotoxicity Induced by Methamphetamine in the VTA through the Nrf2/HO-1 and PI3K/AKT Signaling Pathways. Xianyi Meng, et al. Oxid Med Cell Longev. 2020;2020:8787156. PMC7174937, Figure 9

The protective role of TBHQ related to Nrf2/HO-1 and PI3K/AKT. METH chronic exposure induced the body to produce excessive ROS. On the one hand, it leads to OS disorder by reducing immunocontent of PI3K, AKT, and p-AKT; on the other hand, it promotes apoptosis through increasing caspase-3. However, TBHQ activates the Nrf2/HO-1 pathway, thereby reducing OS and protecting the normal signal transduction of the PI3K/AKT pathway to exert antioxidative stress and antiapoptotic effects.
